Regulon: CRP regulon
Species: Vibrio fischeri ES114
Database: CollecTF
Regulator gene: Q5E2H1

Activated targets (2):
- VF_RS18095 (VF_A0925), helix-turn-helix transcriptional regulator: site AATTCGATCTGGGTCACATTT at NC_006841.2:1049468-1049488, Fluorescence anisotropy, GFP Promoter Fusion, PSSM site search, qPCR [quantitative real-time], PMID 23995643
- ainS (VF_1037), N-3-oxohexanoyl-L-homoserine lactone synthase AinS: site ATTATGAAAAACTTCACACTT at NC_006840.2:1144019-1144039, Fluorescence anisotropy, GFP Promoter Fusion, PSSM site search, qPCR [quantitative real-time], PMID 23995643
